Organism: Homo sapiens
Source: PhosphoSitePlus regulatory sites

Modified sites with a known effect (1):
- S247 phosphorylation: FQQRPYPsPGAVLRA | function: molecular association, regulation | process: transcription, induced | protein binding: cGAS (induced) | note: binding to cGAS induces cGAS oligomerization | PMID 34385679

Protein: PQBP1 (polyglutamine binding protein 1)
Protein type: Transcription, coactivator/corepressor
UniProt: O60828
